Reaction: 10-formyltetrahydrofolate:5'-phosphoribosylglycinamide formyltransferase
KEGG reaction R04325

Equation:
10-Formyltetrahydrofolate + 5'-Phosphoribosylglycinamide <=> Tetrahydrofolate + 5'-Phosphoribosyl-N-formylglycinamide

Compounds:
Tetrahydrofolate (C00101, C19H23N7O6)
10-Formyltetrahydrofolate (C00234, C20H23N7O7)
5'-Phosphoribosylglycinamide (C03838, C7H15N2O8P)
5'-Phosphoribosyl-N-formylglycinamide (C04376, C8H15N2O9P)

Substrate-product pairs:
Tetrahydrofolate / 10-Formyltetrahydrofolate (RC00026)
5'-Phosphoribosylglycinamide / 5'-Phosphoribosyl-N-formylglycinamide (RC00197)

Pathways:
Purine metabolism (map00230)
One carbon pool by folate (map00670)
Metabolic pathways (map01100)
Biosynthesis of secondary metabolites (map01110)

Modules:
De novo purine biosynthesis, PRPP + glutamine => IMP (M00048)

Enzymes:
phosphoribosylglycinamide formyltransferase 1 (EC 2.1.2.2)

Orthologs:
phosphoribosylglycinamide formyltransferase (K00601): budding yeast ADE8; Arabidopsis AT1G31220
phosphoribosylglycinamide/phosphoribosylaminoimidazolecarboxamide formyltransferase (purNH, K01492)
phosphoribosylglycinamide formyltransferase 1 (purN, K11175): E. coli purN
phosphoribosylamine--glycine ligase / phosphoribosylglycinamide formyltransferase / phosphoribosylformylglycinamidine cyclo-ligase (GART, K11787): human GART

Cross-references:
RHEA: 15056
